# The AmpE/CobD (AmpE/CobD) Family (TC 9.B.125)

Transporter Classification Database family. Class 9: Incompletely Characterized Transport Systems; subclass 9.B: Putative transport proteins.

Members of the large and diverse AmpE/CobD family have 6 putative TMSs, usually with 280-330aas. They may be involved in signal transduction or cobalamin biosynthesis.